Clavaminate biosynthesis, arginine + glyceraldehyde-3P => clavaminate
KEGG module M00674
Class: Pathway modules > Biosynthesis of other secondary metabolites > Biosynthesis of beta-lactams

Reaction steps:
1) L-Arginine + D-Glyceraldehyde 3-phosphate => L-N2-(2-Carboxyethyl)arginine. D-Glyceraldehyde 3-phosphate + L-Arginine <=> L-N2-(2-Carboxyethyl)arginine + Orthophosphate (R05465, EC 2.5.1.66); catalysed by N2-(2-carboxyethyl)arginine synthase (ceaS, K12673).
2) L-N2-(2-Carboxyethyl)arginine => Deoxyguanidinoproclavaminic acid. L-N2-(2-Carboxyethyl)arginine + ATP <=> Deoxyguanidinoproclavaminic acid + AMP + Diphosphate (R05467, EC 6.3.3.4); catalysed by (carboxyethyl)arginine beta-lactam-synthase (bls, K12674).
3) Deoxyguanidinoproclavaminic acid => Guanidinoproclavaminic acid. Deoxyguanidinoproclavaminic acid + 2-Oxoglutarate + Oxygen <=> Guanidinoproclavaminic acid + Succinate + CO2 (R05466, EC 1.14.11.21); catalysed by clavaminate synthase (cs, K12675).
4) Guanidinoproclavaminic acid => Proclavaminic acid. Guanidinoproclavaminic acid + H2O <=> Proclavaminic acid + Urea (R05357, EC 3.5.3.22); catalysed by proclavaminate amidinohydrolase (pah, K12676).
5) Proclavaminic acid => Dihydroclavaminic acid. Proclavaminic acid + Oxygen + 2-Oxoglutarate <=> Dihydroclavaminic acid + CO2 + Succinate + H2O (R05468, EC 1.14.11.21); catalysed by clavaminate synthase (cs, K12675).
6) Dihydroclavaminic acid => Clavaminic acid. Dihydroclavaminic acid + Oxygen + 2-Oxoglutarate <=> Clavaminic acid + Succinate + CO2 + H2O (R05469, EC 1.14.11.21); catalysed by clavaminate synthase (cs, K12675).

Required orthologs, block by block:
1) N2-(2-carboxyethyl)arginine synthase (ceaS, K12673)
2) (carboxyethyl)arginine beta-lactam-synthase (bls, K12674)
3) clavaminate synthase (cs, K12675)
4) proclavaminate amidinohydrolase (pah, K12676)

Logical definition:
K12673 K12674 K12675 K12676

Organisms with the complete set:
* 13 genomes: Bacteria 13
* Including Streptomyces pratensis, Streptomyces sp. PAMC 26508, Streptomyces clavuligerus, Streptomyces formicae, Streptomyces viridifaciens, Streptomyces spectabilis

Pathways:
* Clavulanic acid biosynthesis (map00331)
* Metabolic pathways (map01100)
* Biosynthesis of secondary metabolites (map01110)
